Enzyme: PRKACA (part 2 of 2)
Organism: Homo sapiens
Modification: phosphorylation
Protein name: cAMP-dependent protein kinase catalytic subunit alpha

Substrates and sites (the sources may list a subunit or partner of the modifying enzyme):
- MAPKAPK5: Ser115 [PhosphoSite, Reactome]
- MAPT: Ser137 [KEA; PMID 11181841, 12387894, 9771888]; Ser140 [HPRD, KEA; PMID 12387894, 7566346, 9771888, 9832145]; Ser141 [HPRD, KEA; PMID 12387894, 19413330, 7566346, 9565682, 9771888]; Thr147 [HPRD, KEA; PMID 11181841, 12226093, 12387894, 12435421, 19413330, 19562805, 9199504, 9546672, 9565682, 9771888, 9832145]; Thr154 [KEA; PMID 11181841, 11311121, 12387894, 2387894, 9353289, 9546672, 9832145]; Ser156 [HPRD, KEA, PhosphoSite; PMID 11104762, 12387894, 12435421, 9546672, 9832145, 9614189]; Thr173 [HPRD, KEA; PMID 12387894, 17287340, 19651622, 20068231, 7566346, 9199504, 9353289, 9565682, 9735171, 9771888, 9832145]; Ser195 [KEA, PhosphoSite; PMID 11181841, 12387894, 9771888]; Ser198 [HPRD, KEA, PhosphoSite; PMID 12387894, 7566346, 9771888, 9832145]; Ser199 [PhosphoSite]; Ser202 [PhosphoSite]; Ser204 [KEA; PMID 10090741, 12387894, 7706316, 8999860, 9735171, 9771888, 9832145]; Thr205 [KEA, PhosphoSite; PMID 11181841, 12226093, 12387894, 12435421, 9199504, 9546672, 9565682, 9771888, 9832145]; Thr212 [KEA; PMID 11181841, 11311121, 12387894, 2387894, 9353289, 9546672, 9832145]; Ser214 [HPRD, KEA, PhosphoSite, REACH; PMID 11104762, 12387894, 12435421, 9546672, 9832145, 9614189, 26840030]; Thr231 [KEA, PhosphoSite; PMID 12387894, 7566346, 9199504, 9353289, 9565682, 9735171, 9771888, 9832145]; Ser235 [PhosphoSite]; Thr245 [PhosphoSite]; Ser262 [KEA, PhosphoSite; PMID 10090741, 12387894, 7706316, 8999860, 9735171, 9771888, 9832145]; Ser267 [KEA, PhosphoSite; PMID 10737616, 12387894, 12435421, 7706316, 9771888, 9832145]; Ser293 [PhosphoSite]; Ser298 [KEA; PMID 10737616, 12387894, 12435421, 7706316, 9771888, 9832145]; Ser305 [PhosphoSite]; Ser316 [PhosphoSite]; Ser320 [KEA, PhosphoSite; PMID 12435421]; Ser324 [PhosphoSite]; Ser325 [PhosphoSite]; Ser351 [KEA; PMID 12435421]; Ser356 [KEA, PhosphoSite; PMID 10737616, 12387894, 12435421, 7706316, 9771888, 9832145]; Ser373 [PhosphoSite]; Ser409 [KEA, PhosphoSite; PMID 12435421]; Ser416 [PhosphoSite]; Ser512 [HPRD, KEA; PMID 11181841, 12387894, 9771888]; Ser515 [HPRD, KEA; PMID 12387894, 7566346, 9771888, 9832145]; Ser516 [HPRD, KEA; PMID 12387894, 19413330, 7566346, 9565682, 9771888]; Thr522 [HPRD, KEA; PMID 11181841, 12226093, 12387894, 12435421, 9199504, 9546672, 9565682, 9771888, 9832145, 19413330, 19562805]; Thr529 [HPRD, KEA; PMID 11181841, 11311121, 12387894, 2387894, 9353289, 9546672, 9832145]; Ser530 [HPRD, PhosphoSite]; Ser531 [HPRD, KEA, PhosphoSite, SIGNOR; PMID 11104762, 12387894, 12435421, 9546672, 9832145, 9614189]; Ser533 [HPRD, PhosphoSite]; Ser534 [HPRD, PhosphoSite]; Thr540 [HPRD, PhosphoSite, phosphoELM]; Thr547 [HPRD, PhosphoSite, phosphoELM]; Thr548 [HPRD, KEA, SIGNOR; PMID 12387894, 17287340, 19651622, 20068231, 7566346, 9199504, 9353289, 9565682, 9735171, 9771888, 9832145, 21215781]; Ser549 [HPRD, PhosphoSite, phosphoELM]; Ser552 [HPRD; PMID 12387894, 19413330, 7566346, 9565682, 9771888, 9832145]; Thr566 [HPRD, PhosphoSite, phosphoELM]; Ser579 [HPRD, KEA, PhosphoSite, SIGNOR; PMID 10090741, 12387894, 7706316, 8999860, 9735171, 9771888, 9832145, 12435421]; Thr580 [PhosphoSite]; Ser597 [HPRD, PhosphoSite, phosphoELM]; Ser628 [HPRD, PhosphoSite]; Ser637 [HPRD; PMID 12435421]; Ser640 [HPRD, PhosphoSite, phosphoELM]; Ser651 [PhosphoSite]; Ser655 [HPRD, PhosphoSite]; Ser659 [HPRD, PhosphoSite]; Ser673 [HPRD, KEA, PhosphoSite, SIGNOR; PMID 10737616, 12387894, 12435421, 7706316, 9771888, 9832145]; Ser691 [HPRD, PhosphoSite]; Ser726 [HPRD, KEA, PhosphoSite, REACH, SIGNOR; PMID 12435421, 26840030]; Ser744 [HPRD, PhosphoSite]; Ser751 [HPRD, PhosphoSite]
- MARCKS: Ser159 [PhosphoSite]
- MARK2: Ser409 [PhosphoSite, SIGNOR; PMID 25512381]
- MARK3: Thr507 [PhosphoSite, phosphoELM]
- MBP: Ser8 [KEA; PMID 2413024]; Ser13 [KEA; PMID 2413024]; Thr36 [KEA; PMID 2413024]; Ser57 [KEA; PMID 2413024]; Ser122 [KEA; PMID 2413024]; Ser133 [KEA; PMID 2413024]; Ser141 [HPRD, KEA, PhosphoSite, SIGNOR; PMID 2413024]; Ser146 [HPRD, KEA, PhosphoSite, SIGNOR; PMID 2413024]; Ser148 [KEA; PMID 2413024]; Ser151 [KEA; PMID 2413024]; Ser153 [HPRD; PMID 2413024]; Ser159 [KEA; PMID 2413024]; Ser162 [KEA; PMID 2413024]; Thr169 [HPRD, KEA, PhosphoSite, SIGNOR; PMID 2413024]; Ser177 [KEA; PMID 2413024]; Ser188 [KEA; PMID 2413024]; Ser190 [HPRD, KEA, SIGNOR; PMID 2413024]; Ser266 [HPRD, KEA, PhosphoSite, SIGNOR; PMID 2413024]; Ser295 [HPRD, KEA, PhosphoSite, SIGNOR; PMID 2413024]
- MC4R: Thr312 [HPRD, KEA, PhosphoSite, SIGNOR, phosphoELM; PMID 12639913]; Ser329 [HPRD, KEA, PhosphoSite, SIGNOR, phosphoELM; PMID 12639913]; Ser330 [HPRD, KEA, PhosphoSite, phosphoELM; PMID 12639913]
- MCOLN1: Ser557 [PhosphoSite, SIGNOR; PMID 17988215]; Ser559 [PhosphoSite, SIGNOR; PMID 17988215]
- MEF2B: Ser324 [PhosphoSite]
- MEF2C: Thr20 [KEA; PMID 15735306]
- MFN2: Ser442 [PhosphoSite]
- MIP: Ser229 [HPRD, KEA, PhosphoSite, SIGNOR, phosphoELM; PMID 2176601]; Ser231 [HPRD, KEA, PhosphoSite, phosphoELM; PMID 2176601]
- MLXIPL: Ser196 [KEA, PhosphoSite, Reactome; PMID 11698644]; Thr651 [KEA; PMID 11698644]; Thr653 [KEA; PMID 11698644]
- MORC2: Thr582 [PhosphoSite, SIGNOR, Sparser; PMID 32401166]
- MSN: Thr558 [HPRD, PhosphoSite, phosphoELM]
- MTOR: Thr2446 [KEA; PMID 14970221]
- MYBPC3: Ser275 [KEA, PhosphoSite, SIGNOR, phosphoELM; PMID 11749379, 20151718]; Ser284 [KEA, PhosphoSite, SIGNOR, phosphoELM; PMID 11749379, 20151718]; Ser304 [KEA, PhosphoSite, SIGNOR; PMID 11749379, 20151718]; Ser311 [PhosphoSite, SIGNOR, phosphoELM; PMID 20151718]
- MYLK: Ser13 [phosphoELM]; Ser815 [KEA; PMID 7711037]; Ser1388 [KEA; PMID 17564427]; Ser1773 [HPRD, PhosphoSite]
- MYOM2: Ser76 [PhosphoSite, SIGNOR; PMID 9529381]
- NCF1: Ser303 [PhosphoSite, phosphoELM]; Ser320 [PhosphoSite, phosphoELM]; Ser328 [PhosphoSite, phosphoELM]; Ser348 [PhosphoSite, phosphoELM]; Ser359 [PhosphoSite, phosphoELM]; Ser370 [PhosphoSite, phosphoELM]
- NCOA3: Ser857 [HPRD, PhosphoSite, SIGNOR, phosphoELM; PMID 15383283, 22505454]
- NCOR1: Ser70 [PhosphoSite]
- NDE1: Thr131 [PhosphoSite, SIGNOR; PMID 21677187]; Ser306 [HPRD, PhosphoSite, phosphoELM]
- NDRG1: Ser330 [HPRD, KEA, PhosphoSite, phosphoELM; PMID 16964243, 17220478, 18669648, 18767875, 19413330, 19651622, 19664994, 20068231, 20166139]; Thr366 [HPRD, KEA, PhosphoSite, phosphoELM; PMID 17220478, 18491316, 18669648, 19651622, 20068231, 20166139]
- NDUFS4: Ser173 [PhosphoSite]
- NEDD4L: Ser342 [HPRD, PhosphoSite, phosphoELM]; Thr367 [PhosphoSite, phosphoELM]; Ser448 [HPRD, PhosphoSite, SIGNOR, phosphoELM; PMID 15328345]
- NF2: Ser10 [KEA, PhosphoSite, SIGNOR; PMID 18071304]; Ser518 [HPRD, KEA, NCI-PID, PhosphoSite, SIGNOR, phosphoELM; PMID 15378014, 17998937, 18071304]
- NFATC1: Ser232 [HPRD, PhosphoSite, phosphoELM]; Ser245 [NCI-PID, PhosphoSite, SIGNOR; PMID 12351631, 9072970]; Ser256 [HPRD, PhosphoSite, phosphoELM]; Ser269 [NCI-PID, PhosphoSite, SIGNOR; PMID 12351631, 9072970]; Ser281 [HPRD, PhosphoSite, phosphoELM]; Ser294 [NCI-PID, PhosphoSite, SIGNOR; PMID 12351631, 9072970]
- NFATC4: Ser272 [KEA, PhosphoNetworks; PMID 11749379]; Ser289 [KEA, PhosphoNetworks; PMID 11749379]
- NFE2L1: Ser599 [PhosphoSite, phosphoELM]
- NFKB1: Ser337 [PhosphoSite, RLIMS-P, SIGNOR; PMID 15642694, 17959673]; Ser338 [HPRD, KEA, PhosphoSite, phosphoELM; PMID 12947093, 15642694]; Ser937 [SIGNOR; PMID 19531803]
- NGFR: Ser303 [HPRD, PhosphoSite, phosphoELM]
- NKD2: Ser223 [PhosphoSite]
- NLRP3: Ser295 [PhosphoSite]
- NOLC1: Ser622 [HPRD, KEA, PhosphoSite, SIGNOR; PMID 17322306, 18669648, 19651622, 19664995, 20068231, 12167624]; Ser623 [HPRD, KEA, PhosphoSite, SIGNOR, phosphoELM; PMID 12167624, 18212344, 18669648, 19651622, 20068231, 17322306, 19664995]; Ser624 [KEA; PMID 12167624]
- NOS1: Ser852 [HPRD, KEA; PMID 10400690, 10874031, 12630910, 1375933]; Ser886 [HPRD, PhosphoSite, phosphoELM]
- NOS3: Thr495 [PhosphoSite, phosphoELM]; Ser615 [PhosphoSite, SIGNOR, phosphoELM; PMID 24379783]; Ser633 [HPRD, NCI-PID, PhosphoSite, SIGNOR, phosphoELM; PMID 10376602, 10376603, 10908731, 11978735, 12171920, 16839566, 24379783]; Ser1177 [HPRD, PhosphoSite, SIGNOR, phosphoELM; PMID 11729179]
- NOXA1: Ser172 [PhosphoSite, SIGNOR, phosphoELM; PMID 20110267]; Ser461 [PhosphoSite]; Ser468 [PhosphoSite]
- NPR1: Ser529 [HPRD, KEA, PhosphoSite, phosphoELM; PMID 9528788]
- NR5A2: Ser510 [PhosphoSite]
- NSFL1C: Ser176 [PhosphoSite]
- OFD1: Ser735 [PhosphoSite]; Ser899 [PhosphoSite]
- ORAI1: Ser34 [PhosphoSite]
- PACSIN2: Ser313 [SIGNOR; PMID 31801866]
- PAH: Ser16 [PhosphoSite, phosphoELM]
- PARK7: Thr154 [PhosphoSite]
- PARP1: Ser465 [PhosphoSite, SIGNOR; PMID 25069723]; Ser782 [PhosphoSite, SIGNOR; PMID 25069723]; Ser785 [PhosphoSite, SIGNOR; PMID 25069723]
- PDC: Ser21 [HPRD, KEA; PMID 11331285, 2394752]; Ser73 [HPRD, KEA; PMID 11331285, 2394752]
- PDE10A: Thr15 [SIGNOR; PMID 20610737]; Thr16 [PhosphoSite]
- PDE11A: Ser117 [PhosphoSite]; Ser162 [PhosphoSite]
- PDE3A: Ser312 [HPRD, PhosphoSite, SIGNOR, phosphoELM; PMID 16153182]; Ser428 [HPRD, PhosphoSite, phosphoELM]; Ser438 [PhosphoSite]
- PDE3B: Ser73 [PhosphoSite]; Ser296 [PhosphoSite]; Ser318 [HPRD, KEA, PhosphoSite, phosphoELM; PMID 10454575, 8163498, 8626720]; Ser442 [SIGNOR; PMID 8163498]
- PDE4A: Ser145 [PhosphoSite, phosphoELM]
- PDE4B: Ser56 [SIGNOR; PMID 12441002]; Ser133 [HPRD, KEA, PhosphoSite, phosphoELM; PMID 12441002]
- PDE4C: Ser13 [PhosphoSite]; Ser119 [PhosphoSite, phosphoELM]
- PDE4D: Ser13 [KEA, PhosphoSite; PMID 8663227]; Ser54 [HPRD, KEA, PhosphoSite; PMID 18212344, 20068231, 8663227]; Ser126 [PhosphoSite]; Ser190 [HPRD, PhosphoSite, phosphoELM; PMID 18212344, 20068231, 8663227]
- PDE5A: Ser102 [HPRD, PhosphoSite, phosphoELM]
- PDE8A: Ser359 [PhosphoSite]
- PDZK1: Ser505 [PhosphoSite]
- PFKFB2: Ser466 [HPRD, KEA, PhosphoSite, SIGNOR, phosphoELM; PMID 12853467, 17924679, 18669648, 18767875, 19413330, 19651622, 20068231, 1322130]
- PFKFB3: Ser461 [HPRD, PhosphoSite, phosphoELM]
- PFKL: Thr773 [PhosphoSite, phosphoELM]
- PFN1: Ser72 [PhosphoSite]; Ser138 [PhosphoSite]
- PHF2: Ser757 [PhosphoSite]; Ser899 [PhosphoSite]; Ser954 [PhosphoSite]; Ser1056 [PhosphoSite]
- PHKA1: Ser1018 [HPRD, KEA, PhosphoSite, SIGNOR, phosphoELM; PMID 10487978, 10937878, 2108025]
- PHOX2A: Ser153 [PhosphoSite, SIGNOR; PMID 19564421]
- PIK3CG: Thr1024 [PhosphoSite]
- PIK3R1: Ser83 [KEA, PhosphoSite; PMID 17016431]
- PIM1: Ser65 [SIGNOR; PMID 30017192]
- PIN1: Ser16 [PhosphoSite, SIGNOR, phosphoELM; PMID 11723108]; Ser71 [PhosphoSite]
- PIP5K1B: Ser214 [KEA; PMID 11087761]
- PJA2: Ser342 [PhosphoSite, SIGNOR; PMID 21423175]; Thr389 [PhosphoSite, SIGNOR; PMID 21423175]
- PKD1: Ser4252 [PhosphoSite]
- PKD2: Ser829 [PhosphoSite]
- PKD2L1: Ser682 [PhosphoSite, SIGNOR; PMID 29230552]; Ser685 [PhosphoSite, SIGNOR; PMID 29230552]; Ser686 [PhosphoSite, SIGNOR; PMID 29230552]
- PLCB3: Ser1105 [HPRD, PhosphoSite, SIGNOR, phosphoELM; PMID 10893237]
- PLCG1: Ser1248 [PhosphoSite, SIGNOR; PMID 1370476]; Ser1249 [HPRD, PhosphoSite, phosphoELM]
- PLCL1: Thr246 [KEA, PhosphoSite; PMID 16854455]
- PLEC: Ser4642 [PhosphoSite]
- PLIN1: Ser81 [HPRD, KEA, PhosphoSite, Reactome, SIGNOR; PMID 11751901]; Ser220 [SIGNOR; PMID 11751901]; Ser277 [Reactome, SIGNOR; PMID 11751901]
- PLN: Ser16 [HPRD, KEA, PhosphoSite, Reactome, SIGNOR, phosphoELM; PMID 3759968, 9468536, 10988285, 2544595]; Thr17 [KEA; PMID 10988285, 12692124, 2544595]
- POLD3: Ser458 [HPRD, PhosphoSite, SIGNOR, phosphoELM; PMID 22148433]
- POU2F1: Ser385 [PhosphoSite]; Ser408 [HPRD, PhosphoSite, phosphoELM]
- POU3F2: Ser360 [PhosphoSite]
- POU5F1: Ser288 [PhosphoSite]; Ser289 [PhosphoSite]
- PPM1B: Ser195 [PhosphoSite]
- PPP1R12A: Ser695 [KEA; PMID 15194681]; Ser852 [KEA; PMID 10579722]
- PPP1R14A: Thr38 [HPRD, KEA, PhosphoSite, phosphoELM; PMID 12563012]; Ser130 [KEA; PMID 12604330]
- PPP1R14C: Thr73 [HPRD, PhosphoSite, phosphoELM]
- PPP1R14D: Thr58 [PhosphoSite, phosphoELM]
- PPP1R17: Thr68 [HPRD, KEA, PhosphoSite; PMID 10051666]; Thr119 [HPRD, KEA, PhosphoSite; PMID 10051666]
- PPP1R1A: Ser6 [KEA; PMID 18190909]; Thr35 [HPRD, KEA, PhosphoSite, phosphoELM; PMID 11278334, 8611507]; Ser67 [KEA, PhosphoSite, phosphoELM; PMID 14966518]; Thr75 [KEA, PhosphoSite, phosphoELM; PMID 17046826]
- PPP1R1B: Thr34 [HPRD, KEA, PhosphoSite, Reactome, SIGNOR, phosphoELM; PMID 10604473, 1494946, 11717349, 15726118]
- PPP1R1C: Thr34 [PhosphoSite]; Thr41 [PhosphoSite]
- PPP1R3A: Ser46 [KEA; PMID 10648825]; Ser48 [phosphoELM]; Ser65 [HPRD, KEA, PhosphoSite, phosphoELM; PMID 10648825, 2558013]
- PPP1R8: Ser36 [HPRD, KEA; PMID 18669648, 20068231, 9407077]; Ser57 [KEA; PMID 9407077]; Ser178 [HPRD, KEA, PhosphoSite, SIGNOR, phosphoELM; PMID 18669648, 20068231, 9407077]; Ser199 [HPRD, KEA, PhosphoNetworks, PhosphoSite, SIGNOR, phosphoELM; PMID 9407077]
- PPP1R9A: Ser460 [PhosphoSite]
- PPP1R9B: Ser94 [HPRD, KEA, SIGNOR; PMID 12417592, 20068231, 16300646]; Ser100 [HPRD, KEA; PMID 12417592, 18669648, 20068231]
- PPP2R5D: Ser60 [KEA, PhosphoSite; PMID 17110335]; Ser75 [KEA, PhosphoSite; PMID 9688562]; Ser573 [HPRD, KEA, PhosphoSite, SIGNOR, phosphoELM; PMID 9688562, 17301223]
- PREX1: Ser436 [PhosphoSite]
- PRKAA1: Ser486 [SIGNOR; PMID 17023420]; Ser496 [SIGNOR; PMID 27784766]
- PRKAA2: Ser173 [SIGNOR; PMID 19942859]
- PRKAB1: Ser24 [PhosphoSite]
- PRKACA: Thr198 [HPRD, KEA, PhosphoSite, phosphoELM; PMID 12372837, 8395513, 9707564]; Ser339 [KEA, PhosphoSite; PMID 8395513]
- PRKAR2A: Ser99 [HPRD, PhosphoSite, phosphoELM]
- PRKAR2B: Ser114 [HPRD, KEA, PhosphoSite, SIGNOR, phosphoELM; PMID 15187164]
- PRKD1: Ser421 [PhosphoSite]
- PSEN1: Ser310 [HPRD, KEA, PhosphoSite, SIGNOR, phosphoELM; PMID 14576165]
- PSMC5: Ser120 [PhosphoSite]
- PSMD11: Ser14 [PhosphoSite]
- PSMD2: Ser361 [PhosphoSite]
- PTBP1: Ser16 [HPRD, KEA, PhosphoSite, SIGNOR, phosphoELM; PMID 12851456, 18669648]
- PTGER4: Ser222 [phosphoELM]; Ser259 [phosphoELM]
- PTK2B: Ser778 [PhosphoSite]
- PTPN11: Thr73 [PhosphoSite, SIGNOR; PMID 25802336]; Ser189 [PhosphoSite, SIGNOR; PMID 25802336]
- PTPN12: Ser39 [HPRD, KEA, PhosphoSite, phosphoELM; PMID 7520867, 94349924]; Ser435 [HPRD, KEA, PhosphoSite, phosphoELM; PMID 18669648, 18767875, 19651622, 20068231, 7520867, 94349924]
- PTPN5: Ser221 [KEA; PMID 12483215]
- PTPN7: Ser44 [HPRD, KEA, PhosphoSite, SIGNOR; PMID 10559944, 20166139, 14613483]; Ser83 [HPRD, KEA; PMID 10559944, 20166139]; Ser149 [HPRD, PhosphoSite, phosphoELM]
- PTPRR: Ser94 [KEA; PMID 10601328]; Ser339 [HPRD, KEA, SIGNOR; PMID 10601328]
- RAF1: Ser43 [HPRD, KEA, PhosphoSite, SIGNOR, phosphoELM; PMID 11971957, 11997508, 18691976, 15664191, 12801936]; Ser233 [HPRD, KEA, PhosphoSite, SIGNOR, phosphoELM; PMID 11997508, 12801936]; Ser259 [HPRD, KEA, PhosphoSite, SIGNOR, phosphoELM; PMID 10576742, 11971957, 11997508, 18669648, 18691976, 18767875, 20068231, 20230923, 12801936, 15664191]; Ser621 [HPRD, KEA, PhosphoSite, SIGNOR, phosphoELM; PMID 11971957, 19007248, 19651622, 20068231, 20166139, 9091312, 9710607, 15664191]
- RAP1A: Ser180 [HPRD, KEA, PhosphoSite, SIGNOR, phosphoELM; PMID 9867809]
- RAP1B: Ser179 [HPRD, KEA, PhosphoSite, SIGNOR, phosphoELM; PMID 12089143, 1551424, 90343822, 19651783]; Ser180 [PhosphoSite]
- RAP1GAP: Ser490 [HPRD, KEA, PhosphoSite, SIGNOR; PMID 1406653]; Ser499 [HPRD, KEA, PhosphoSite, SIGNOR; PMID 1406653, 18669648]; Ser554 [HPRD, PhosphoSite, phosphoELM]; Ser563 [HPRD, PhosphoSite, phosphoELM]
- RAP1GAP2: Ser7 [PhosphoSite, Reactome]
- RARA: Ser219 [PhosphoSite, SIGNOR; PMID 20215566]; Ser369 [KEA, NCI-PID, PhosphoSite, SIGNOR; PMID 7476969, 16769902, 20215566]
- RASD2: Ser239 [PhosphoSite]
- RASGRF1: Ser143 [HPRD, KEA; PMID 12538592, 15853814]; Ser927 [HPRD, KEA, PhosphoSite, SIGNOR, phosphoELM; PMID 12538592, 15853814, 10601308]
- RASGRP2: Ser587 [PhosphoSite]
- RASSF1: Ser203 [PhosphoSite]; Ser207 [PhosphoSite]
- RB1: Ser780 [HPRD, PhosphoSite]
- RCAN1: Ser93 [PhosphoSite]
- RELA: Ser42 [PhosphoSite]; Ser45 [PhosphoSite]; Ser276 [HPRD, KEA, PhosphoSite, REACH, Reactome, SIGNOR, phosphoELM; PMID 9150141, 9660950, 11931769, 12628924, 15833743, 16135789, 28934360]
- RET: Ser696 [KEA, NCI-PID, PhosphoSite, SIGNOR, phosphoELM; PMID 11886862, 15966897, 17050626, 20682772]
- RGS10: Ser162 [KEA; PMID 11443111]; Ser168 [PhosphoSite]
- RGS13: Thr41 [PhosphoSite, SIGNOR; PMID 20974683]
- RGS14: Ser260 [HPRD, KEA, PhosphoNetworks, PhosphoSite, SIGNOR, phosphoELM; PMID 12534294]; Thr495 [HPRD, KEA, PhosphoSite, SIGNOR, phosphoELM; PMID 12534294]
- RGS18: Ser216 [PhosphoSite, SIGNOR; PMID 24244663]
- RHOA: Ser188 [HPRD, KEA, PhosphoSite, SIGNOR, phosphoELM; PMID 12654918]
- RPS19: Ser59 [PhosphoSite]
- RPTOR: Ser791 [PhosphoSite]
- RRAD: Ser257 [HPRD, KEA, PhosphoSite; PMID 7876254, 9677319]; Ser273 [HPRD, KEA, PhosphoSite, SIGNOR; PMID 7876254, 9677319]
- RXRA: Ser27 [PhosphoSite, SIGNOR; PMID 11162439]
- RYR1: Ser2843 [HPRD, KEA, PhosphoSite, SIGNOR; PMID 14532276, 8380342]
- RYR2: Ser2031 [PhosphoSite, phosphoELM]; Ser2808 [HPRD, KEA, PhosphoSite, SIGNOR, phosphoELM; PMID 10830164, 14715536, 14532276]
- SCN5A: Ser516 [PhosphoSite]; Ser524 [PhosphoSite]; Ser525 [PhosphoSite]; Ser528 [PhosphoSite]
- SCRIB: Ser1445 [SIGNOR; PMID 20622900]
- SEC14L2: Ser289 [PhosphoSite, SIGNOR; PMID 15680919]
- SEPTIN12: Ser198 [PhosphoSite]
- SEPTIN7: Thr198 [PhosphoSite]
- SERPINF1: Ser227 [PhosphoSite]
- SGK1: Thr369 [PhosphoSite, SIGNOR; PMID 11096081]; Thr464 [PhosphoSite, phosphoELM]
- SI: Ser7 [HPRD, KEA, phosphoELM; PMID 8521865]
- SIK2: Ser358 [PhosphoSite]
- SIK3: Thr469 [PhosphoSite]; Ser551 [PhosphoSite]; Ser626 [PhosphoSite]
- SLC26A4: Thr717 [PhosphoSite]
- SLC2A2: Ser491 [HPRD, KEA, SIGNOR, phosphoELM; PMID 8626492]; Ser503 [HPRD, KEA, SIGNOR, phosphoELM; PMID 8626492]; Ser505 [HPRD, KEA, SIGNOR, phosphoELM; PMID 8626492]
- SLC4A4: Ser982 [KEA; PMID 11744745]; Ser1026 [HPRD, PhosphoSite, phosphoELM]
- SLC8B1: Ser258 [PhosphoSite, SIGNOR; PMID 36476859]
- SLK: Ser189 [PhosphoSite]
- SMN1: Ser4 [PhosphoSite]; Ser5 [PhosphoSite]; Ser8 [PhosphoSite]; Thr85 [PhosphoSite]; Ser187 [PhosphoSite]
- SNAI1: Ser11 [PhosphoSite]
- SNAP25: Ser28 [PhosphoSite]; Thr29 [PhosphoSite]; Thr138 [HPRD, KEA, PhosphoSite, SIGNOR; PMID 12459461]; Ser187 [PhosphoSite]
- SNAPIN: Ser50 [HPRD, KEA, PhosphoSite, SIGNOR; PMID 11283605]
- SORBS2: Ser259 [PhosphoSite]
- SOX9: Ser64 [PhosphoSite, SIGNOR, phosphoELM; PMID 15889150]; Ser181 [KEA, PhosphoSite, SIGNOR, phosphoELM; PMID 15889150]
- SPTBN1: Thr346 [KEA; PMID 9798950]; Thr2159 [HPRD, KEA, PhosphoSite, SIGNOR, phosphoELM; PMID 17088250, 18669648, 20068231, 20166139]
- SRC: Ser17 [HPRD, KEA, PhosphoSite, SIGNOR, phosphoELM; PMID 15546918, 18088087, 19651622, 19664994, 20166139, 11804588, 17081983]; Tyr419 [HPRD, PhosphoSite, phosphoELM]
- SREBF1: Ser314 [PhosphoSite]; Ser338 [PhosphoSite, SIGNOR; PMID 16381800]; Ser368 [PhosphoSite]
- SRF: Thr159 [PhosphoSite, SIGNOR, phosphoELM; PMID 12809504]
- SRSF1: Ser119 [PhosphoSite, SIGNOR; PMID 22393468]
- SRSF2: Ser121 [PhosphoSite]; Ser128 [PhosphoSite]; Ser130 [PhosphoSite]; Ser171 [PhosphoSite]
- SRY: Ser32 [KEA; PMID 11749379]
- STAR: Ser57 [PhosphoSite]; Ser195 [PhosphoSite]
- STIM1: Thr389 [PhosphoSite]
- STK11: Ser428 [HPRD, KEA, NCI-PID, PhosphoSite, SIGNOR, phosphoELM; PMID 11297520, 11853558, 10642527, 17482548, 17482549]
- STK24: Thr18 [HPRD, KEA, PhosphoSite, SIGNOR, phosphoELM; PMID 10644707]
- STK26: Thr178 [PhosphoSite]
- STK38: Ser10 [PhosphoSite, SIGNOR; PMID 22142472]; Ser11 [PhosphoSite, SIGNOR; PMID 22142472]
- STMN1: Ser16 [HPRD, KEA, PhosphoSite, SIGNOR, phosphoELM; PMID 16964243, 17287340, 17693683, 17924679, 18212344, 18452278, 18669648, 18767875, 19413330, 19415658, 19651622, 19664994, 19664995, 20068231, 8002936, 8376365, 10913145, 17081983, 7925472, 8245003, 94064639, 8125092]; Ser63 [HPRD, KEA, PhosphoSite, SIGNOR, phosphoELM; PMID 17287340, 17924679, 18212344, 18669648, 18767875, 19651622, 20068231, 8002936, 8376365, 10913145, 11415983, 17081983, 8125092]
- STMN2: Ser50 [HPRD, KEA, PhosphoSite, SIGNOR; PMID 9126608, 9525956]; Ser97 [HPRD, KEA, PhosphoSite, SIGNOR; PMID 9126608, 9525956]
- STOM: Ser10 [HPRD, PhosphoSite, phosphoELM]
- SUFU: Ser342 [SIGNOR; PMID 21317289, 23337587]; Ser346 [PhosphoSite, SIGNOR; PMID 21317289, 23337587]
- SUN2: Ser12 [HPRD, PhosphoSite, phosphoELM]; Ser54 [HPRD, PhosphoSite, phosphoELM]; Ser116 [HPRD, PhosphoSite, phosphoELM]
- SYN1: Ser9 [HPRD, KEA, PhosphoSite, SIGNOR; PMID 10571231, 12237306]
- SYN2: Ser10 [HPRD, KEA, SIGNOR; PMID 10571231]
- TAGLN2: Ser163 [PhosphoSite]
- TAL1: Ser122 [SIGNOR; PMID 22310283]; Ser172 [HPRD, PhosphoSite, SIGNOR, phosphoELM; PMID 22310283]
- TBXA2R: Ser324 [PhosphoSite]; Ser329 [KEA, NCI-PID, PhosphoSite; PMID 11749379, 10827090, 11389883, 7961988]; Ser330 [PhosphoSite]; Ser331 [PhosphoSite, SIGNOR; PMID 12147288]; Thr332 [PhosphoSite]
- TEAD1: Ser102 [KEA; PMID 10931933]
- TENT2: Ser116 [PhosphoSite, SIGNOR; PMID 31057087]
- TFAM: Ser55 [HPRD, PhosphoSite, SIGNOR; PMID 23201127]; Ser56 [HPRD, PhosphoSite]; Ser61 [PhosphoSite]; Ser160 [PhosphoSite]
- TFAP2A: Ser239 [HPRD, PhosphoSite, SIGNOR, phosphoELM; PMID 10037142]
- TGM2: Ser215 [PhosphoSite]; Ser216 [HPRD, PhosphoSite]
- TH: Ser36 [KEA; PMID 11359875]; Ser40 [HPRD, KEA, PhosphoSite, SIGNOR, phosphoELM; PMID 11359875, 12421349, 7901013]; Ser44 [PhosphoSite]; Ser67 [PhosphoSite]; Ser71 [HPRD, KEA, PhosphoSite, phosphoELM; PMID 12421349]
- THOP1: Ser643 [HPRD, KEA, PhosphoSite, SIGNOR, phosphoELM; PMID 10969067]
- TNFRSF1A: Thr411 [PhosphoSite]; Thr417 [PhosphoSite]
- TNNI3: Ser23 [KEA, PhosphoSite, Reactome, SIGNOR; PMID 11121119, 11904166, 14596793, 15134451, 15507454, 15623438, 15840586, 7592712, 8543035, 9346285, 15769444]; Ser24 [KEA, PhosphoSite, Reactome, SIGNOR; PMID 11121119, 11904166, 14596793, 15134451, 15507454, 15623438, 15840586, 7592712, 8543035, 9346285, 15769444]; Tyr26 [KEA; PMID 15049709]; Tyr29 [KEA; PMID 15049709]; Ser39 [KEA, PhosphoSite; PMID 11121119]; Ser166 [KEA, PhosphoSite; PMID 11121119]
- TP53: Ser378 [HPRD, PhosphoSite, phosphoELM]
- TPH1: Ser58 [HPRD, KEA, PhosphoSite, SIGNOR, phosphoELM; PMID 9109552]; Ser260 [PhosphoSite]
- TPH2: Ser19 [PhosphoSite, SIGNOR; PMID 18339632]; Ser104 [PhosphoSite]
- TPPP: Ser32 [HPRD, PhosphoSite, SIGNOR, phosphoELM; PMID 17693641]; Thr92 [PhosphoSite]; Ser159 [PhosphoSite]
- TPR: Ser2108 [PhosphoSite]
- TRIM71: Ser3 [PhosphoSite]
- TRIP10: Thr225 [PhosphoSite]
- TRPA1: Ser86 [PhosphoSite]; Ser317 [PhosphoSite]; Ser428 [PhosphoSite]; Ser972 [PhosphoSite]
- TRPC5: Ser794 [PhosphoSite, SIGNOR; PMID 21734191]; Ser796 [PhosphoSite]
- TRPC6: Thr70 [PhosphoSite]
- TRPM8: Ser9 [PhosphoSite, SIGNOR; PMID 20110357]; Thr17 [PhosphoSite, SIGNOR; PMID 20110357]
- TRPV1: Ser502 [HPRD, PhosphoSite]
- TRPV4: Ser824 [PhosphoSite, phosphoELM]
- TRPV5: Thr708 [PhosphoSite]
- TTN: Ser4010 [PhosphoSite]; Ser4065 [PhosphoSite]; Ser4185 [PhosphoSite]; Ser4502 [PhosphoSite]
- UBE3A: Thr485 [PhosphoSite]; Thr508 [SIGNOR; PMID 26255772]
- UFD1: Ser229 [PhosphoSite]
- UHRF1: Ser298 [PhosphoSite]
- ULK2: Ser1027 [PhosphoSite]
- URI1: Ser372 [PhosphoSite]
- USP20: Ser333 [PhosphoSite, SIGNOR; PMID 25666616]
- VASP: Ser157 [HPRD, KEA, PhosphoSite, SIGNOR, phosphoELM; PMID 12576312, 20058876, 10851246, 10922374, 14679200, 7925440, 8182057, 94237860, 9685341, 16197368]; Ser239 [HPRD, KEA, PhosphoSite, SIGNOR, phosphoELM; PMID 12576312, 17287340, 20166139, 10851246, 10922374, 14679200, 8182057, 94237860]; Thr278 [HPRD, KEA, PhosphoSite, SIGNOR, phosphoELM; PMID 8182057, 94237860]
- VDR: Ser182 [PhosphoSite]; Ser232 [PhosphoSite, phosphoELM]
- VIM: Ser7 [HPRD, KEA, PhosphoSite, SIGNOR, phosphoELM; PMID 18212344, 18669648, 19664995, 20068231, 2500966, 19144319]; Ser25 [HPRD, KEA, PhosphoSite, SIGNOR, phosphoELM; PMID 17287340, 18669648, 19691289, 20068231, 2500966]; Ser39 [HPRD, KEA, PhosphoSite, SIGNOR, phosphoELM; PMID 11895474, 17287340, 18669648, 18767875, 19007248, 19691289, 20058876, 20068231, 2500966, 12761892]; Ser47 [HPRD, KEA, PhosphoSite, SIGNOR, phosphoELM; PMID 17287340, 18669648, 20068231, 2500966]; Ser51 [SIGNOR; PMID 2500966]; Ser66 [SIGNOR; PMID 2500966]; Ser72 [HPRD, PhosphoSite, phosphoELM]; Ser73 [HPRD, PhosphoSite, phosphoELM]
- VTN: Ser397 [HPRD, KEA, PhosphoSite, SIGNOR, phosphoELM; PMID 1706595, 90353578]
- WT1: Ser365 [PhosphoSite, SIGNOR; PMID 9366517]; Ser393 [PhosphoSite, SIGNOR; PMID 9366517]
- YWHAH: Ser58 [KEA; PMID 12893264]
- YWHAZ: Ser58 [HPRD, KEA, PhosphoSite, SIGNOR, phosphoELM; PMID 12861023, 16376338]
- ZFP36L1: Ser54 [PhosphoSite]; Ser334 [PhosphoSite]